TRNA modification in Idiomarina loihiensis (strain ATCC BAA-735 / DSM 15497 / L2-TR)

Class: tRNA modification

Member: tRNA-cytidine(32) 2-sulfurtransferase, gene ttcA (IL1306), UniProt Q5QZ01, EC 2.8.1.-
  cytidine(32) in tRNA + S-sulfanyl-L-cysteinyl-[cysteine desulfurase] + AH2 + ATP => 2-thiocytidine(32) in tRNA + L-cysteinyl-[cysteine desulfurase] + A + AMP + diphosphate + H(+) [RHEA:57048]
  Cofactors: Mg(2+), [4Fe-4S] cluster
  Location: Cytoplasm
  Evidence for the pathway: by sequence model
